Organism: Arabidopsis thaliana
Source: PlantGSEA

Genes (466):
HCF136, AT1G73110, SEN1, psbA, PSAD-2, AT5G03350, AT1G32220, AT2G03750, AT1G72030, CYCP2;1, ABCF5, PnsL4, LHCB3, CIPK9, BGLU40, TLP18.3, AT5G01015, PETE1, AT5G51110, AT5G58330, AT1G51400, AT2G26500, AT5G08050, AT1G52190, PRXQ,
AT2G41250, RGF9, AT3G61080, LHCB5, CGLD27, PPDK, AT1G31920, TRXF1, AT5G44580, APT3, AT1G51805, PSAN, AT2G32160, AT5G03120, MYBL2, GAPB, AT4G33110, MSRB6, ndhJ, AT1G73600, RCA, SSL4, AT1G65870, AT2G32880, AT1G62630,
FLA13, ATPC1, PGL5, DIR1, MRU1, PSBO1, TIR, AT1G21500, PnsL2, AT4G17245, GER1, AT5G57345, PnsB2, AT5G18600, AT1G52220, HB25, AT4G38860, PSAL, AT1G06830, GUN4, psbD, AT5G48490, FNR2, AT3G28220, AT1G76110,
XTH7, PnsB3, FNR1, Tic62, PGR5, GPX7, RP1, AT5G02160, CH1, PSBX, AT5G45950, RBCS1A, AT4G19430, AT1G29500, PSB28, AT5G56850, PSBW, HCF173, NdhN, SCPL13, CHUP1, BMY3, YCF37, BETA-OHASE 2, TBL26,
AT3G48200, AT5G62140, FAD7, LIL3:1, CSP41A, AT4G00780, WNK2, CT-BMY, AT1G29700, ATPD, AT4G02530, DELTA-TIP, AT2G21210, AT4G16410, CAD9, BXL1, NHL12, AT2G34510, PMI1, NIP6;1, FBA1, PAP3, AT1G62510, AT3G12320, LEA3,
AT3G47250, TCP10, PCB2, AT3G21670, RD20, AT5G48790, HEMA1, NdhO, AT1G18060, SWEET11, AT5G13770, JAC1, AT1G15260, PKS2, LHCA4, CER2, SBPASE, GAPA, CHLM, AT1G77090, RLM3, AT1G74470, PSAH2, PSBQ-2, AT1G71500,
LHB1B1, ABCG22, AT1G29720, AT3G19480, GDCH, THI2.2, AT3G28270, ACA1, AT3G54500, ESM1, NPQ4, APL1, SHM1, AT1G65230, AT1G60590, AT5G38980, APE2, TRXF2, STOMAGEN, AT1G54820, AT5G06980, AT4G37560, AT4G28080, HCEF1, PSAE-2,
AT4G28290, MLP28, SIGA, SAUR68, AT3G23700, AT4G10060, UNE10, AT4G24930, atpF, HCF101, PSRP3/1, XTH32, AT4G21870, GBSS1, PIP2E, AT1G66100, PSBO2, AT2G39850, CRK4, AT4G24700, ndhH, AT4G38840, PHOT2, STH, FD1,
LHCA2, BGLU33, AT1G22630, ALDH11A3, XTH6, ACP4, RVE1, AT2G05540, CA1, AT4G27700, RVE8, CA2, PSBQA, PSAH-1, BGLU18, PDX1L4, HBI1, ATH13, AT2G03550, AT3G22210, COL1, AT2G45180, PSY, AT1G29430, G6PD1,
DRT112, AT1G69730, AT1G14345, PETC, AT1G66940, AT5G24210, AT1G64500, AT5G63180, AT1G64360, EXPA8, GER3, AT1G52870, AT3G04210, SCO1, AT1G62780, AT2G35260, LP1, PGR5-LIKE A, ABA1, BBX18, CIPK20, AT5G22390, AT4G33666, PSBP-1, psbC,
PMDH2, MLP423, AT4G38690, LOL1, PSAE-1, BBX14, BEE3, PSBTN, AT1G13650, PSAF, SNG1, FBA2, LHCA3, AT2G29290, GLDP1, PHT2;1, PEL3, NdhS, PSI-P, AT2G36630, AT1G57770, AT1G09310, AT1G55960, HPR, AT2G04039,
TROL, TGG2, PIFI, SLP1, CYP38, AT1G11850, NCED4, AT1G67865, LHCA1, AT3G48460, NEET, AT2G19650, CRK21, AT4G22490, NDF5, AT1G66130, AT4G34090, LHY, BEE2, AT2G44920, AT1G29450, HCF244, AT4G01150, AT5G58120, LQY1,
KT2/3, AT4G28780, AT4G29030, PGLP1, LTL1, SAG29, AT5G45650, CRD1, EXPA1, LHCB2.3, AT1G49975, ndhK, NdhT, OHP, AT1G15180, ENH1, MEE3, PPL1, SAUR63, AT5G44680, POR C, AT1G23130, ERD9, psaA, ELI3-1,
AT3G19800, AT1G32470, NDA1, PRK, CRR1, AT3G56290, HCF107, AT1G26220, CAO, AOR, TL29, AT5G16030, PSBY, AT5G38520, FBA5, AT3G01060, PHT4;1, SVL2, SQP1, CDSP32, scpl10, AT1G70985, GUN5, AT5G33370, AFO,
AT5G52780, AT2G10940, AT3G05730, AT4G19420, cPT4, AT2G05310, CLH1, AT2G41090, PEX11B, RPT2, AT3G61870, AT5G64850, EXPA5, AT5G11420, AT5G55620, CCA1, AT5G35970, Lhca6, AT3G47070, TAPX, FRO6, AT1G33811, AT5G42070, LHCB4.2, PTAC16,
FADA, ATSPS4F, PSAK, PPT2, PSAO, PSAG, AT1G67860, AT4G12980, AT2G15020, AGT, AT1G65490, PSAD-1, LHCB6, CaS, TI2, Lhca5, SULTR3;1, NdhL, DND1, LTP6, PnsB5, AT1G04350, AT1G22690, CRB, PnsL1,
FAD5, CYP71B4, AT2G43560, PnsB4, AT5G55220, ECS1, BBX16, GLU1, FdC1, GASA6, CSLB04, AT5G19940, LHCB4.3, AT1G71480, AT3G27050, AT3G16670, AT2G44210, AT1G29660, LHCB2.2, COL2, CAB3, LHCB4.1, AT3G61210, AT4G19530, MES8,
AT5G15780, ZKT, AT2G29360, SIGE, AT5G42760, AT2G42220, AT1G44000, AT1G75460, AT5G47610, AT2G27420, AT4G18970, AT5G59080, AT3G47295, IQD24, CHLI1, AT3G06070, PIL6, AT3G48420, G3Pp1, FKBP13, AT3G50560, AT3G22060, LOX2, AT5G50915, LrgB,
CP12-2, AT2G34620, GOX2, AT1G76450, AT3G62950, AT1G74730, AT1G64510, AT2G25510, FTSH8, GAPA-2, PnsB1, MAKR6, GLK2, AT4G27300, PSB27, AT5G02760

Set: WILSON_NMF_CLUSTER_3
Actived by stress, especially cold, heat, genotoxic. Clusters defined by non-negative matrix factorization by Wilson et al (to be published)
Collection: other
